FNTA (Homo sapiens): relations recorded in Comparative Toxicogenomics Database
Gene-to-gene relations here were derived automatically, often by joining two papers through a shared chemical. They need not mean that one gene acts on the other.

FNTA has its state changed by ABCB1 [PMID 25728017, 28903495]; ALAD [PMID 16341691, 19515364, 20510440, 28903495, 30025905, 30081045]; ALDH2 [PMID 28212632, 28903495]; BACH1 [PMID 28903495, 36096218]; GCLM [PMID 25728017, 28903495]; GSTT1 [PMID 25728017, 28903495]; HECTD4 [PMID 28212632, 28903495]; MT2A [PMID 22005883, 28903495]; MYL2 [PMID 28212632, 28903495]; SLC11A2 [PMID 25483413, 28903495]; SLC4A7 [PMID 17687451, 28903495]; STIM1 [PMID 24953315, 28903495]; TRPC1 [PMID 24953315, 28903495]; VDR [PMID 19515364, 20692022, 23433214, 28903495].
FNTA is affected by Arsenic [PMID 25304211]; Bisphenol B [PMID 34186270]; Delta(9)-tetrahydrocannabinol [PMID 18454173]; GW 4064 [PMID 30611723]; GW 7647 [PMID 30611723]; N(alpha)-methyl-L-tryptophan [PMID 31054353]; acrolein [PMID 32699268]; alpha-pinene [PMID 32699268]; asbestos [PMID 17297452]; benzo[a]pyrene [PMID 27901495]; bisphenol A [PMID 21786754, 30903817, 37567409]; bisphenol F [PMID 34186270]; carmustine [PMID 15980968]; cobalt dichloride [PMID 19320972]; coumarin [PMID 35688186]; cyclosporin A [PMID 20106945, 25562108]; diazinon [PMID 22964155]; dicrotophos [PMID 28302478]; disodium selenite [PMID 18175754]; doxorubicin [PMID 29803840]; farnesol [PMID 30611723]; fluvastatin [PMID 16996129]; hydrogen peroxide [PMID 18951874]; ivermectin [PMID 32959892]; lead(0) [PMID 28903495].
FNTA is affected by methyl methanesulfonate [PMID 23649840]; oleic acid [PMID 30611723]; ozone [PMID 32699268, 35430440]; sunitinib [PMID 31533062]; valproic acid [PMID 19101580, 23179753, 25979313, 27188386, 29154799]; volatile organic compound [PMID 32699268]; zoledronic acid [PMID 16996129].